Organism: Mus musculus
Source: miRTarBase
Content: experimentally tested microRNA to target interactions; genes are those of the organism named

Repressed targets with strong evidence (3):
- Fgfr2 (fibroblast growth factor receptor 2): Luciferase reporter assay, qRT-PCR, Western blot (site CCAGCA, U----G); PMID 24648262
- Tnfsf11 (tumor necrosis factor (ligand) superfamily, member 11): Luciferase reporter assay, qRT-PCR, Western blot; PMID 27706599
- Runx2 (runt related transcription factor 2): Luciferase reporter assay, qRT-PCR, Western blot (site CCAGCAU, AGUAGGG); PMID 24648262

Weak evidence from HITS-CLIP, PMID 19536157 (1):
- Zbtb10 (zinc finger and BTB domain containing 10)

Weak evidence from HITS-CLIP, PMID 21258322 (20):
- 6030458C11Rik (RIKEN cDNA 6030458C11 gene)
- Spib (Spi-B transcription factor (Spi-1/PU.1 related))
- Syt12 (synaptotagmin XII)
- Lactb2 (lactamase, beta 2)
- Ly6e (lymphocyte antigen 6 family member E)
- Coq3 (coenzyme Q3 methyltransferase)
- Egln2 (egl-9 family hypoxia-inducible factor 2)
- Aco1 (aconitase 1)
- Cnnm3 (cyclin M3)
- Moap1 (modulator of apoptosis 1)
- Zfp446 (zinc finger protein 446)
- Inpp5e (inositol polyphosphate-5-phosphatase E)
- Zfp282 (zinc finger protein 282)
- Kcnk6 (potassium inwardly-rectifying channel, subfamily K, member 6)
- Ctsa (cathepsin A)
- Zfp36l1 (zinc finger protein 36, C3H type-like 1)
- Sf3a1 (splicing factor 3a, subunit 1)
- Slc52a2 (solute carrier protein 52, member 2)
- Cdk7 (cyclin dependent kinase 7)
- Zfp689 (zinc finger protein 689)

Weak evidence from HITS-CLIP, PMID 23142080 (1):
- Lmo7 (LIM domain only 7)

Weak evidence from HITS-CLIP, PMID 23597149 (3):
- Arl1 (ADP-ribosylation factor-like 1)
- Dyrk2 (dual-specificity tyrosine phosphorylation regulated kinase 2)
- Spag7 (sperm associated antigen 7)

Weak evidence from HITS-CLIP, PMID 25083871 (2):
Apod, Sgk3

microRNA: mmu-miR-338-3p
